PAMP signaling
Atlas of Inflammation Resolution. Organism: Homo sapiens.

Interactions:
1. CARD9 [dccell] => CARD9 {phosphorylated} [dccell] (catalysed by PRKCD [dccell]; PMID 25581309)
2. Ca²+ [endoplasmicreticulum] => Ca²+ [dccell] (transport; catalysed by IP3 [dccell]; PMID 25581309)
3. Ca²+ [dccell] => NFATC [dccell] (PMID 25581309)
4. CpG-DNA [endosome] => TLR9 [endosome] (PMID 15383579)
5. TLR9 [endosome] => MYD88 [dccell] (PMID 20303872)
6. Diacyl lipoprotein => TLR6 [dccell] (PMID 20303872)
7. Flagellin => TLR5 [dccell] (PMID 20303872)
8. TLR5 [dccell] => MYD88 [dccell] (PMID 19366914)
9. IE-DAP => IE-DAP [dccell] (transport; PMID 25526305)
10. IE-DAP [dccell] => NOD1 [dccell] (PMID 20303872)
11. IKBKB [dccell] => IKBKB {phosphorylated} [dccell] (catalysed by MAP3K7:TAB1:TAB2:TAB3 [dccell]; PMID 20303872)
12. IKBKB {phosphorylated} [dccell] => IKK complex [dccell] (PMID 20303872)
13. NFKB1:NFKBIA [dccell] => NFKB1:NFKBIA [dccell] (catalysed by IKK complex [dccell]; PMID 20303872)
14. IKBKG {ubiquitinated} [dccell] => IKK complex [dccell] (PMID 23951545)
15. IKBKG {ubiquitinated} [dccell] => TBK1 [dccell] (PMID 23951545)
16. TBK1 [dccell] => IRF3 [dccell] (PMID 25581309, 20303872)
17. IRF3 [dccell] => IRF3 [nucleus] (transport; PMID 25581309, 20303872)
18. IRF3 [nucleus] => cytokine production involved in inflammatory response [nucleus] (transcription; PMID 25581309, 20303872)
19. cytokine production involved in inflammatory response [nucleus] activates s113 [dccell]
20. RIPK2 [dccell] => RIPK2 {ubiquitinated} [dccell] (catalysed by Pellino E3 [dccell], BIRC (BIRC3, BIRC2) [dccell], ITCH [dccell]; PMID 25526305, 31632962)
21. Lipoprotein => TLR2 [dccell] (PMID 20303872)
22. MALT1 [dccell] => MAP3K7:TRAF6 [dccell] (PMID 25581309)
23. MAP3K7:TRAF6 [dccell] => NF-kB family [dccell] (PMID 25581309)
24. NF-kB family [dccell] => NF-kB family [nucleus] (transport; PMID 20303872, 25581309)
25. NF-kB family [nucleus] activates cytokine production involved in inflammatory response [nucleus] (PMID 20303872)
26. MAPK6 [dccell] => MAPK6 {phosphorylated} [dccell] (catalysed by MAP3K7:TAB1:TAB2:TAB3 [dccell]; PMID 20303872)
27. MAPK6 {phosphorylated} [dccell] => AP1 [nucleus] (PMID 10498912)
28. AP1 [nucleus] => cytokine production involved in inflammatory response [nucleus] (transcription; PMID 20303872)
29. MDP => MDP [dccell] (transport; PMID 25526305)
30. MDP [dccell] => NOD2 [dccell] (PMID 20303872)
31. NOD1_RIPK2 [dccell] => MAP3K7 [dccell] (PMID 25526305)
32. MAP3K7 [dccell] => IKK complex [dccell] (PMID 25526305)
33. NOD2_RIPK2 [dccell] => MAP3K7 [dccell] (PMID 31632962)
34. PIP2 [dccell] => IP3 [dccell] (PMID 25581309)
35. PIP2 [dccell] => DAG [dccell] (PMID 25581309)
36. IP3 [dccell] => PRKCD [dccell] (PMID 25581309)
37. DAG [dccell] => PRKCD [dccell] (PMID 25581309)
38. DDX58 [dccell] => DDX58 {ubiquitinated} [dccell] (catalysed by RNF135 [dccell], TRIM25 [dccell]; PMID 25581309)
39. DDX58 {ubiquitinated} [dccell] => MAVS [dccell] (PMID 25581309)
40. SARM [dccell] inhibits TICAM1:TRAF3:TRAF6 [dccell] (PMID 20303872)
41. TRAF3 [dccell] activates TBK1 [dccell] (PMID 20303872)
42. TRAF3 [dccell] activates IKBKE [dccell] (PMID 20303872)
43. IKBKE [dccell] => IRF7 [dccell] (PMID 20303872)
44. IRF7 [dccell] => IRF7 [nucleus] (transport; PMID 20303872)
45. IRF7 [nucleus] => cytokine production involved in inflammatory response [nucleus] (transcription; PMID 20303872)
46. Triacyl lipoprotein => TLR1 [dccell] (PMID 20303872)
47. b-Glucan => CLEC7A [dccell] (PMID 20303872)
48. b-Glucan => CLEC6A [dccell] (PMID 20303872)
49. CLEC7A [dccell] => CLEC7A {phosphorylated} [phagosome] (catalysed by Src family tyrosine kinases (SRC) [dccell]; PMID 25581309)
50. CLEC7A [dccell] => CASP8 [dccell] (PMID 25581309)
51. CASP8 [dccell] => NFKB2 [dccell] (PMID 20303872)
52. DSRNA [endosome] => TLR3 [endosome] (PMID 20303872)
53. TLR3 [endosome] => TICAM1 [dccell] (PMID 20303872)
54. DSRNA => DSRNA [dccell] (transport; PMID 25581309)
55. DSRNA [dccell] => DDX58 [dccell] (PMID 20303872)
56. DSRNA [dccell] => MDA5 [dccell] (PMID 20303872)
57. MDA5 [dccell] => MAVS [dccell] (PMID 25581309)
58. SSRNA [endosome] => TLR7/8 [endosome] (PMID 20303872)
59. TLR7/8 [endosome] => MYD88 [dccell] (PMID 20303872)
60. TRAF6 [dccell] => UBC [dccell] (catalysed by ubiquitin conjugating enzyme [dccell]; PMID 20303872)
61. TRAF6 [dccell] => TRAF6 {ubiquitinated} [dccell] (catalysed by ubiquitin conjugating enzyme [dccell]; PMID 20303872)
62. UBC [dccell] => MAP3K7:TAB1:TAB2:TAB3 [dccell] (PMID 20303872)
63. NFKB1 [dccell] activates NFKBIA {phosphorylated} [dccell] (catalysed by ubiquitin-proteasome complex [dccell]; PMID 20303872)
64. ubiquitin-proteasome complex [dccell] activates NFKB1 [dccell] (PMID 20303872)
65. ubiquitin-proteasome complex [dccell] inhibits NFKBIA {phosphorylated} [dccell] (PMID 20303872)
66. NFKB1 [dccell] => NFKB1 [nucleus] (transport; PMID 20303872)
67. NFKB1 [nucleus] => cytokine production involved in inflammatory response [nucleus] (transcription; PMID 15383579)
68. NFKB1 [nucleus] activates cytokine production involved in inflammatory response [nucleus] (PMID 20303872)
69. TLR1:TLR2 [dccell] => TIRAP [dccell] (PMID 25784622)
70. TIRAP [dccell] => MYD88:IRAK4 [dccell] (PMID 20404851)
71. TLR2:TLR6 [dccell] => TIRAP [dccell] (PMID 25784622)
72. FCGR2A [dccell] => FCGR2A {phosphorylated} [phagosome] (catalysed by Src family tyrosine kinases (SRC) [dccell]; PMID 25581309)
73. CLEC7A:betaGlucan [phagosome] => SYK [dccell] (PMID 25581309)
74. SYK [dccell] => PLGC2 [dccell] (PMID 25581309)
75. SYK [dccell] => MAP3K14 [dccell] (PMID 25581309)
76. MAP3K14 [dccell] => NF-kB family [dccell] (PMID 25581309)
77. CLEC6A:FCGR2A:betaGlucan [phagosome] => SYK [dccell] (PMID 25581309)
78. CASP8:PYCARD:CARD9 [dccell] activates IL1B [dccell] (PMID 25581309)
79. FADD [dccell] => CASP10 [dccell] (PMID 20303872)
80. FADD [dccell] => CASP8 [dccell] (PMID 20303872)
81. CASP10 [dccell] => NFKB2 [dccell] (PMID 20303872)
82. TRADD [dccell] => RIPK1 {ubiquitinated} [dccell] (PMID 20303872)
83. MYD88:IKK:TRAF [dccell] => IRF7 {phosphorylated} [dccell] (PMID 20303872)
84. IRF7 {phosphorylated} [dccell] => IRF7 {phosphorylated} [nucleus] (transport; PMID 20303872)
85. IRF7 {phosphorylated} [nucleus] => cytokine production involved in inflammatory response [nucleus] (transcription; PMID 20303872)
86. IKBKG:MAVS:TRAF [cytosol] activates MAVS:TRAF:IKBKG [dccell] (PMID 23951545)
87. MYD88:IRAK4:IRAK1:IRAK2 [cytosol] activates MYD88:IRAK4:IRAK1:IRAK2 [dccell] (PMID 20303872)
88. MYD88:IRAK4:IRAK1:IRAK2 [dccell] activates MYD88 [dccell] (PMID 20303872)
89. MYD88:IRAK4:IRAK1:IRAK2 [dccell] activates IRAK [dccell] (PMID 20303872)
90. IRAK [dccell] => TRAF6 [dccell] (PMID 20303872)
91. TRAF6 [dccell] => RIPK1 [dccell] (PMID 20303872)
92. LPS:CD14 [cytosol] activates CD14:LPS [dccell] (PMID 25581309)
93. CD14:LPS [dccell] activates CD14 [dccell] (PMID 15383579)
94. CD14:LPS [dccell] activates TLR4:MD2:LPS [dccell] (PMID 15383579)
95. TLR4:MD2:LPS [dccell] => TIRAP [dccell] (PMID 20404851)
96. TLR4:MD2:LPS [dccell] => TICAM2 [dccell] (PMID 20303872)
97. TICAM2 [dccell] => TICAM1 [dccell] (PMID 20303872)

Genes: NFKB1, RELA, CARD9, CASP10, CASP8, CHUK, IKBKB, IKBKE, IKBKG, IL1B, IRAK4, IRAK2, IRAK1, IRF3, IRF7, ITCH, MALT1, MAP3K14, MAP3K7, MAPK6, MAVS, MYD88, NFKBIA, NOD2, NOD1, RIPK2, PRKCD, RNF135, SARM1, SYK, TBK1, TICAM1, TICAM2, TIRAP, TRAF2, TRAF3, TRAF5, TRAF6, TRIM25, UBC, UBE2N, UBE2V1, TLR1, TLR2, TLR6, LY96, SRC, CLEC6A, FCGR2A, PYCARD, BIRC3, BIRC2, FADD, TRADD, RIPK1, NFKB2, REL, RELB, TAB1, TAB2, TAB3

Small molecules and drugs: LPS, Ca²+, DAG, IP3, PIP2

Outcomes and processes: cytokine production involved in inflammatory response